SOS response: As a result of massive DNA damage and failure of all possible repair mechanisms, RecA proteins is expressed, which activate the auto breakdown of LexA proteins, allowing the induction of all SOS responding genes
Molecular Mechanisms of Ultraviolet Radiation-Induced DNA Damage and Repair. Rajesh P. Rastogi, et al. J Nucleic Acids. 2010;2010:592980. PMC3010660, F14

SOS response: As a result of massive DNA damage and failure of all possible repair mechanisms, RecA proteins is expressed, which activate the auto breakdown of LexA proteins, allowing the induction of all SOS responding genes. The pathway of SOS response is reversed when damages are repaired through the damage specific mechanisms. Here the inactivation of RecA protein allows the accumulation of LexA, which bind to SOS promoters and repress all SOS responding genes. SOS response is highly mutagenic due to involvement of DNA polymerase V/IV.
